# RNF111 protein (gene RNF111, UniProt A6QLE0, BMDBP02431)

Organism: Bos taurus
Type: enzyme
General function: Replication, recombination and repair

## Associated metabolites
Zinc